Biosynthesis of 4-Vinylanisole, the aggregation pheromone in locusts, and activation of its pheromone receptor (Locusta migratoria).
Organism: Locusta migratoria
Type: Gene Ontology causal activity model

Activities:
1. 4-vinylphenol methyltransferase activity, enabled by 4VPMT1 [direct assay: PMID 40562929]
   output: 4-vinylanisole [PMID 40562929]
   part of: 4-vinylanisole biosynthetic process (part of swarm social behavior) [PMID 40562929]

2. 4-vinylphenol methyltransferase activity, enabled by 4VPMT2 [direct assay: PMID 40562929]
   output: 4-vinylanisole [PMID 40562929]
   part of: 4-vinylanisole biosynthetic process (part of swarm social behavior) [PMID 40562929]

3. pheromone receptor activity, enabled by A0A0M4JNZ0 [direct assay: PMID 32788724]
   part of: detection of chemical stimulus involved in sensory perception of smell (part of swarm social behavior) [PMID 32788724]
   small-molecule activator (+): 4-vinylanisole
   directly positively regulates (+) step 4 (A0A0M4JNZ6 coreceptor activity) [direct assay: PMID 32788724]

4. coreceptor activity, enabled by A0A0M4JNZ6 [direct assay: PMID 27744049]
   part of: detection of chemical stimulus involved in sensory perception of smell (part of swarm social behavior) [PMID 32788724]

Gene products: 4VPMT1, 4VPMT2, A0A0M4JNZ0, A0A0M4JNZ6